RHEA:44312: 1-tetradecanoylglycerol + H2O = tetradecanoate + glycerol + H(+)

Participants:
- 1-tetradecanoylglycerol [1-monomyristoylglycerol]: CHEBI:75562; formula C17H34O4, charge 0; SMILES CCCCCCCCCCCCCC(=O)OCC(O)CO
- H2O [water]: CHEBI:15377; formula H2O, charge 0; SMILES O
- tetradecanoate: CHEBI:30807; formula C14H27O2, charge -1; SMILES CCCCCCCCCCCCCC(=O)[O-]
- glycerol: CHEBI:17754; formula C3H8O3, charge 0; SMILES OCC(O)CO
- H(+) [hydron]: CHEBI:15378; formula H, charge 1; SMILES [H+]
Reaction SMILES (left to right): CCCCCCCCCCCCCC(=O)OCC(O)CO.[H]O[H]>>CCCCCCCCCCCCCC(=O)[O-].OCC(O)CO.[H+]
Status: approved, chemically balanced.
Gene Ontology function: GO:0047372 monoacylglycerol lipase activity
Specific form of: a 1-acylglycerol + H2O = glycerol + a fatty acid + H(+) (RHEA:34019)
General form of 1 reaction(s):
- 1-tetradecanoyl-sn-glycerol + H2O = tetradecanoate + glycerol + H(+) (RHEA:40607)

Enzymes curated in Swiss-Prot (24 proteins, 11 organisms):
- Homo sapiens (Human): ABHD16A, Phosphatidylserine lipase ABHD16A (O95870; physiological direction left-to-right; experimental; PMID:25290914); ABHD12, Lysophosphatidylserine lipase ABHD12 (Q8N2K0; physiological direction left-to-right; experimental; PMID:22969151); MGLL, Monoglyceride lipase (Q99685; physiological direction left-to-right; experimental; PMID:22969151, PMID:24368842); ABHD6, Monoacylglycerol lipase ABHD6 (Q9BV23; physiological direction left-to-right; experimental; PMID:22969151)
- Mycobacterium tuberculosis (strain ATCC 25618 / H37Rv): Rv0183, Monoacylglycerol lipase (O07427; physiological direction left-to-right; experimental; PMID:17784850)
- Bos taurus (Bovine): ABHD12, Lysophosphatidylserine lipase ABHD12 (Q08DW9; by similarity); ABHD16A, Phosphatidylserine lipase ABHD16A (Q1JPD2; by similarity); ABHD6, Monoacylglycerol lipase ABHD6 (Q1LZ86; physiological direction left-to-right; by similarity)
- Danio rerio (Zebrafish) (Brachydanio rerio): abhd12, Lysophosphatidylserine lipase ABHD12 (Q08C93; by similarity)
- Gallus gallus (Chicken): ABHD12, Lysophosphatidylserine lipase ABHD12 (Q5ZIN0; by similarity)
- Macaca fascicularis (Crab-eating macaque) (Cynomolgus monkey): ABHD12, Lysophosphatidylserine lipase ABHD12 (Q4R766; by similarity); ABHD16A, Phosphatidylserine lipase ABHD16A (Q4R8P0; by similarity)
- Mus musculus (Mouse): Mgll, Monoglyceride lipase (O35678; physiological direction left-to-right; by similarity); Abhd6, Monoacylglycerol lipase ABHD6 (Q8R2Y0; physiological direction left-to-right; by similarity); Abhd12, Lysophosphatidylserine lipase ABHD12 (Q99LR1; by similarity); Abhd16a, Phosphatidylserine lipase ABHD16A (Q9Z1Q2; by similarity)
- Pongo abelii (Sumatran orangutan) (Pongo pygmaeus abelii): ABHD16A, Phosphatidylserine lipase ABHD16A (Q5R6S0; by similarity)
- Rattus norvegicus (Rat): Abhd6, Monoacylglycerol lipase ABHD6 (Q5XI64; physiological direction left-to-right; by similarity); Abhd12, Lysophosphatidylserine lipase ABHD12 (Q6AYT7; by similarity); Abhd16a, Phosphatidylserine lipase ABHD16A (Q6MG55; by similarity); Mgll, Monoglyceride lipase (Q8R431; by similarity)
- Xenopus laevis (African clawed frog): abhd6-a, Monoacylglycerol lipase abhd6-A (Q6GLL2; physiological direction left-to-right; by similarity); abhd6-b, Monoacylglycerol lipase abhd6-B (Q7SY73; physiological direction left-to-right; by similarity)
- Xenopus tropicalis (Western clawed frog) (Silurana tropicalis): abhd12, Lysophosphatidylserine lipase ABHD12 (B4F753; by similarity)

Literature: PMID:25290914, PMID:30237167, PMID:24368842, PMID:22969151, PMID:17784850
